GATA2 (GATA binding protein 2) (part 1 of 3)
Homo sapiens, HTRIdb

Content: experimentally verified transcription factor binding to human genes, grouped by technique and paper

Chromatin Immunoprecipitation coupled with deep sequencing, PMID 19941826 (7710):
147341, 2195942, 23572, 246734, 440865, 440867, 441493, A2ML1, AADACL2, AADACL4, AAK1, AAMDC, AAR2, AARSD1, AASDH, AATF, ABCA1, ABCA3, ABCA4, ABCA6, ABCA7, ABCA9, ABCB10, ABCB11, ABCB5,
ABCB6, ABCB8, ABCB9, ABCC1, ABCC13, ABCC4, ABCC5, ABCC6, ABCC8, ABCC9, ABCF1, ABCF2, ABCF3, ABCG2, ABCG5, ABHD11, ABHD14B, ABHD2, ABHD3, ABHD5, ABHD6, ABI1, ABI2, ABI3BP, ABL2,
ABLIM2, ABO, ABRAXAS1, ABT1, ABTB2, ACACA, ACACB, ACAD10, ACAD9, ACADM, ACADS, ACAP3, ACAT1, ACBD3, ACBD4, ACBD6, ACE, ACE2, ACER1, ACER2, ACER3, ACIN1, ACKR1, ACKR2, ACKR5,
ACO2, ACOT11, ACOT12, ACOT7, ACOT8, ACOT9, ACOX1, ACP2, ACP3, ACP4, ACP5, ACP6, ACSBG1, ACSBG2, ACSF3, ACSL1, ACSL3, ACSL4, ACSL5, ACSL6, ACSM1, ACSM4, ACSS1, ACSS2, ACTA1,
ACTB, ACTBL2, ACTC1, ACTG1, ACTL10, ACTL6B, ACTL7B, ACTMAP, ACTN1, ACTN2, ACTN4, ACTR1B, ACTR2, ACTR3, ACTR3B, ACVR1, ACVR1B, ACVR2A, ACVR2B, ACVRL1, ACY3, ACYP2, ADA, ADAM10, ADAM11,
ADAM12, ADAM19, ADAM30, ADAM8, ADAMTS10, ADAMTS13, ADAMTS14, ADAMTS18, ADAMTS3, ADAMTS6, ADAMTS9, ADAMTSL2, ADAMTSL4, ADAP1, ADAR, ADARB1, ADAT1, ADAT2, ADAT3, ADCK1, ADCY10, ADCY2, ADCY3, ADCY4, ADCY5,
ADCY7, ADCYAP1, ADD1, ADD2, ADD3, ADGB, ADGRA1, ADGRA2, ADGRB3, ADGRD1, ADGRD2, ADGRE1, ADGRE2, ADGRE5, ADGRF1, ADGRF3, ADGRG1, ADGRG3, ADGRG4, ADGRG5, ADGRG6, ADGRV1, ADI1, ADIG, ADIPOQ,
ADIPOR1, ADISSP, ADK, ADNP, ADORA1, ADORA2B, ADORA3, ADPRHL1, ADPRS, ADRA1A, ADRA1D, ADRA2A, ADRA2B, ADRA2C, ADRB2, ADRB3, ADSL, ADTRP, AFAP1L1, AFAP1L2, AFDN, AFF1, AFF2, AFG1L, AFG3L2,
AFP, AFTPH, AGAP1, AGAP3, AGAP5, AGBL2, AGBL3, AGBL5, AGER, AGFG1, AGK, AGO1, AGO2, AGO3, AGO4, AGPAT1, AGPAT2, AGPAT3, AGPAT4, AGPAT5, AGPS-DT, AGR3, AGRP, AGTRAP, AHCY,
AHCYL1, AHCYL2, AHDC1, AHI1, AHNAK, AHNAK2, AHR, AHRR, AHSA1, AHSA2P, AHSP, AIDA, AIF1, AIFM2, AIG1, AIM2, AIMP2, AIRIM, AK2, AK3, AK4, AK5, AK9, AKAP1, AKAP19,
AKAP4, AKAP5, AKAP8L, AKAP9, AKIRIN2, AKNAD1, AKR1A1, AKR1B1, AKR1C1, AKR1C2, AKR1C3, AKR1D1, AKR1E2, AKR7A2P1, AKT1S1, AKT2, ALAD, ALAS1, ALAS2, ALDH18A1, ALDH1A1, ALDH1A2, ALDH1A3, ALDH1B1, ALDH1L2,
ALDH2, ALDH4A1, ALDH5A1, ALDH7A1, ALDH8A1, ALDOA, ALDOC, ALG10, ALG10B, ALG14, ALG9, ALKBH1, ALKBH3, ALKBH7, ALKBH8, ALMS1, ALOX12, ALOX12P2, ALOX15, ALPK1, ALPL, ALS2CL, ALX3, ALX4, AMBN,
AMBRA1, AMELX, AMFR, AMHR2, AMIGO1, AMN1, AMOTL1, AMPD2, AMPD3, AMPH, AMZ1, AMZ2P1, ANAPC1, ANAPC15, ANAPC4, ANAPC5, ANAPC7, ANGPT1, ANGPT2, ANGPT4, ANGPTL2, ANGPTL4, ANK1, ANK3, ANKFY1,
ANKH, ANKK1, ANKLE1, ANKRD1, ANKRD10, ANKRD11, ANKRD12, ANKRD13C-DT, ANKRD17, ANKRD18DP, ANKRD27, ANKRD28, ANKRD30BP3, ANKRD33, ANKRD34A, ANKRD35, ANKRD39, ANKRD44, ANKRD45, ANKRD46, ANKRD55, ANKRD6, ANKRD9, ANKS1B, ANKS6,
ANO1, ANO10, ANO6, ANO8, ANP32A, ANP32B, ANP32D, ANP32E, ANPEP, ANTKMT, ANTXR1, ANXA1, ANXA11, ANXA2, ANXA2R, ANXA4, ANXA6, ANXA7, AOAH, AOC1, AOPEP, AP1B1, AP1G1, AP1M1, AP1S2,
AP2A1, AP2A2, AP2B1, AP2M1, AP2S1, AP3B1, AP3M1, AP3M2, AP3S1, AP4E1, AP5B1, AP5Z1, APAF1, APBA2, APC, APEX1, APEX2, APIP, APLF, APLNR, APLP2, APOA2, APOB, APOBEC1, APOBEC3A,
APOBEC4, APOC1, APOF, APOL3, APOL5, APOLD1, APPL2, APRT, APTX, AQP1, AQP10, AQP3, AQP6, AQP7, AQP8, AQP9, ARAF, ARAP1, ARAP3, ARB2A, ARCN1, AREG, AREL1, ARF1, ARF4,
ARF5, ARFGAP2, ARFGEF1, ARFGEF2, ARG2, ARGFX, ARHGAP1, ARHGAP12, ARHGAP15, ARHGAP17, ARHGAP18, ARHGAP19, ARHGAP20, ARHGAP22, ARHGAP23, ARHGAP24, ARHGAP25, ARHGAP26, ARHGAP27, ARHGAP28, ARHGAP30, ARHGAP35, ARHGAP4, ARHGAP44, ARHGAP45,
ARHGAP5-AS1, ARHGAP6, ARHGDIA, ARHGDIB, ARHGEF1, ARHGEF10L, ARHGEF12, ARHGEF16, ARHGEF19, ARHGEF2, ARHGEF28, ARHGEF3, ARHGEF37, ARHGEF6, ARID1A, ARID1B, ARID3A, ARID3B, ARID4B, ARID5B, ARIH1, ARIH2, ARK2N, ARL13B, ARL15,
ARL2BP, ARL4A, ARL4C, ARL4D, ARL5A, ARL6IP1, ARL6IP4, ARL6IP6, ARL8A, ARL8B, ARL9, ARMC2, ARMC3, ARMC5, ARMC7, ARMC8, ARMC9, ARMCX4, ARMH4, ARNT, ARPC1B, ARPC4, ARPC5L, ARPIN, ARPP19P2,
ARRB1, ARRB2, ARRDC2, ARRDC3, ARRDC4, ARSD, ARSK, ART3, ART4, ARTN, ARV1, AS3MT, ASAH1, ASAH2, ASAP1, ASAP2, ASAP3, ASB1, ASB10, ASB15, ASB16, ASB16-AS1, ASB3, ASB5, ASB9,
ASCC1, ASCC2, ASCC3, ASCL4, ASF1A, ASH2L, ASIC1, ASIC2, ASIC3, ASIC4, ASIP, ASPH, ASPHD2, ASPRV1, ASPSCR1, ASRGL1, ASS1, ASTN2, ASXL1, ASXL2, ASZ1, ATAD2B, ATAD5, ATAT1, ATF1,
ATF2, ATF3, ATF4, ATF6, ATF6B, ATF7IP, ATF7IP2, ATG10, ATG14, ATG16L1, ATG16L2, ATG4C, ATG4D, ATG5, ATG7, ATG9B, ATIC, ATL2, ATM, ATN1, ATOH8, ATOSB, ATP10A, ATP11A, ATP11B,
ATP13A2, ATP1A1, ATP1B1, ATP1B2, ATP1B3, ATP23, ATP2A2, ATP2A3, ATP2B1, ATP2B2, ATP2B3, ATP2B4, ATP2C1, ATP2C2, ATP5F1A, ATP5F1C, ATP5F1D, ATP5IF1, ATP5MC1, ATP5MC3, ATP5MG, ATP5PF, ATP6AP2, ATP6V0A1, ATP6V0A2,
ATP6V0D1, ATP6V0E1, ATP6V0E2, ATP6V0E2-AS1, ATP6V1B2, ATP6V1C1, ATP6V1F, ATP6V1G3, ATP6V1H, ATP7B, ATP8A2, ATP8B1, ATP8B2, ATPAF2, ATPSCKMT, ATXN1, ATXN10, ATXN2, ATXN2L, ATXN3L, ATXN7L1, ATXN7L3, AURKAIP1, AUTS2, AVEN,
AVIL, AVL9, AVPR1A, AVPR2, AWAT1, AXIN1, AXL, AZIN1, B2M, B3GALNT2, B3GALT1, B3GALT2, B3GLCT, B3GNT2, B3GNT3, B3GNT5, B3GNT8, B4GALNT2, B4GALNT3, B4GALNT4, B4GALT1, B4GALT3, B4GALT5, B4GALT6, B4GALT7,
B4GAT1, B9D2, BAAT, BABAM2, BACC1, BACH1, BACH2, BAG2, BAG3, BAGE5, BAHCC1, BAHD1, BAIAP2, BAIAP2-DT, BAIAP2L1, BAK1, BAMBI, BANP, BARHL1, BARHL2, BARX1, BASP1-AS1, BATF, BATF3, BAX,
BAZ1A, BAZ1B, BBC3, BBOX1, BBS10, BBS12, BBS7, BCAP29, BCAR1, BCAR3, BCAS1, BCAS2, BCAS3, BCAS4, BCAT1, BCAT2, BCDIN3D, BCKDHB, BCL2L1, BCL2L10, BCL2L13, BCL2L14, BCL3, BCL6, BCL7B,
BCL7C, BCL9L, BCLAF1, BCOR, BCORL1, BDH1, BEAN1, BEND2, BEND3P1, BEND6, BEND7, BEST2, BEST3, BEST4, BEX4, BGLAP, BHLHA15, BHLHE40, BHLHE41, BHMT, BICD1, BICD2, BICRA, BICRAL, BIK,
BIN1, BIN2, BIN3, BIRC2, BLCAP, BLOC1S2, BLOC1S4, BLTP2, BLTP3A, BLVRA, BLVRB, BMERB1, BMF, BMI1, BMP10, BMP2K, BMP6, BMP7, BMP8B, BMPR1A, BMPR2, BMS1, BMX, BNIP1, BNIP2,
BNIP3L, BNIP5, BOD1, BOD1L2, BOLA3, BORCS6, BPESC1, BPGM, BPIFA1, BPNT2, BPTF, BRAF, BRD2, BRD3, BRD4, BRD7, BRF2, BRI3BP, BRICD5, BRINP2, BRINP3, BRK1, BRME1, BRPF1, BRPF3,
BRSK1, BRWD1, BSCL2, BSDC1, BSG, BSN, BSPRY, BST2, BTBD1, BTBD7, BTBD9, BTC, BTD, BTF3, BTF3L4, BTG2, BTK, BTN1A1, BTN3A2, BTN3A3, BTNL8, BTRC, BUB1, BUD13, BUD23,
BZW2, C10orf105, C10orf55, C10orf71, C10orf90, C11orf21, C11orf24, C11orf65, C12orf43, C12orf57, C12orf76, C14orf119, C14orf93, C16orf46, C16orf82, C17orf75, C18orf32, C1D, C1GALT1, C1orf105, C1orf116, C1orf159, C1orf167, C1orf174, C1orf198,
C1orf210, C1orf220, C1orf226, C1orf53, C1orf94, C1QB, C1QTNF4, C1QTNF5, C1S, C2, C20orf203, C20orf204, C20orf96, C21orf58, C2CD2, C2CD2L, C2CD3, C2CD4A, C2orf66, C2orf76, C3, C3AR1, C3orf18, C3orf62, C3orf70,
C4A, C4B, C4BPA, C4BPB, C4orf33, C4orf46, C4orf50, C5AR1, C5AR2, C5orf15, C5orf24, C6orf120, C6orf141, C6orf15, C6orf52, C6orf89, C7, C7orf25, C7orf33, C8B, C8G, C8orf44, C8orf74, C8orf76, C9,
C9orf153, C9orf43, CA1, CA12, CA13, CA14, CA3, CA8, CAB39, CABCOCO1, CABIN1, CABLES1, CABP1, CABP2, CABP7, CACHD1, CACNA1A, CACNA1B, CACNA1D, CACNA1E, CACNA1I, CACNA2D2, CACNA2D4, CACNB2, CACNB4,
CACNG5, CACNG6, CACNG7, CACUL1, CACYBP, CAD, CADM1, CALB1, CALD1, CALHM4, CALM1, CALM2, CALML3, CALML5, CALN1, CALR, CALU, CAMK1D, CAMK2A, CAMK2B, CAMK2G, CAMKK2, CAMKMT, CAMSAP2, CAMTA1,
CANX, CAP1, CAPG, CAPN1, CAPN11, CAPN13, CAPN2, CAPN8, CAPNS2, CAPRIN2, CAPZA2, CAPZA3, CAPZB, CARD11, CARHSP1, CARM1, CARMIL1, CARNMT1, CASC3, CASK, CASP10, CASP2, CASP6, CASP8, CASQ2,
CASS4, CAST, CASTOR3P, CASZ1, CAT, CATSPER3, CATSPER4, CAV1, CAV2, CAVIN1, CAVIN2, CBFA2T2, CBFA2T3, CBL, CBLB, CBLL1, CBR4, CBS, CBX4, CBX5, CBX6, CBX8, CC2D1B, CC2D2A, CCDC112,
CCDC12, CCDC124, CCDC125, CCDC127, CCDC134, CCDC136, CCDC144CP, CCDC144NL, CCDC148, CCDC149, CCDC162P, CCDC167, CCDC174, CCDC180, CCDC183, CCDC22, CCDC25, CCDC26, CCDC27, CCDC32, CCDC33, CCDC34, CCDC40, CCDC43, CCDC47,
CCDC50, CCDC51, CCDC57, CCDC6, CCDC62, CCDC68, CCDC69, CCDC7, CCDC71L, CCDC77, CCDC8, CCDC81, CCDC83, CCDC86, CCDC88B, CCDC88C, CCDC9, CCDC91, CCDC92, CCDC93, CCDC97, CCDC9B, CCKBR, CCL1, CCL17,
CCL24, CCL25, CCL26, CCL28, CCM2, CCN5, CCN6, CCNB1IP1, CCNC, CCND2, CCND3, CCNE1, CCNF, CCNG1, CCNH, CCNI, CCNJL, CCNL1, CCNO, CCNP, CCNQP1, CCNY, CCPG1, CCR3, CCR4,
CCR5, CCR6, CCR7, CCR8, CCR9, CCRL2, CCS, CCSAP, CCSER2, CCT5, CCT6B, CCT8L1P, CD101, CD109, CD14, CD164, CD180, CD19, CD2, CD200R1L, CD207, CD209, CD22, CD226, CD244,
CD247, CD248, CD276, CD2AP, CD2BP2, CD300A, CD300LB, CD300LF, CD33, CD34, CD3E, CD4, CD44, CD46, CD47, CD5, CD52, CD53, CD55, CD58, CD59, CD63, CD69, CD70, CD74,
CD82, CD83, CD8A, CD9, CD93, CD99L2, CDA, CDC14A, CDC14B, CDC16, CDC20, CDC25C, CDC27, CDC34, CDC42, CDC42BPA, CDC42BPB, CDC42BPG, CDC42EP1, CDC42EP3, CDC42EP4, CDC42SE1, CDC42SE2, CDC5L, CDC6,
CDC7, CDCA4, CDCA7, CDCA7L, CDCP1, CDCP2, CDH1, CDH18, CDH22, CDH23, CDH26, CDH4, CDH5, CDH9, CDHR1, CDHR3, CDIN1, CDIP1, CDK15, CDK17, CDK18, CDK3, CDK4, CDK5, CDK5RAP1,
CDK5RAP2, CDK5RAP3, CDK6, CDK8, CDKAL1, CDKL1, CDKL4, CDKN1A, CDKN2AIP, CDKN2C, CDKN2D, CDKN3, CDNF, CDPF1, CDRT15, CDRT4, CDT1, CDX1, CDYL, CEACAM16, CEACAM18, CEACAM19, CEBPA, CEBPB, CEBPD,
CEBPE, CEBPZ, CECR2, CELA2A, CELA3B, CELF1, CELF2, CELF3, CELF4, CELF5, CELSR1, CELSR2, CEMIP2, CENPBD1P, CENPBD2P, CENPF, CENPK, CENPL, CENPN, CENPO, CENPQ, CENPS, CENPU, CENPV, CENPW,
CENPX, CEP120, CEP128, CEP131, CEP162, CEP164, CEP250, CEP290, CEP295, CEP350, CEP63, CEP68, CEP85L, CEP95, CEP97, CEPT1, CERCAM, CERKL, CERS1, CERS2, CERS4, CERS6, CETN3, CFAP126, CFAP157,
CFAP161, CFAP184, CFAP20DC, CFAP210, CFAP221, CFAP251, CFAP263, CFAP299, CFAP410, CFAP418, CFAP45, CFAP54, CFAP57, CFAP58, CFAP70, CFAP90, CFAP95, CFAP97, CFB, CFI, CFL2, CFLAR, CGA, CGGBP1, CGN,
CHAMP1, CHAT, CHCHD2, CHCHD3, CHCHD4, CHCHD7, CHD1, CHD1L, CHD2, CHD3, CHD6, CHD7, CHD9, CHEK2, CHERP, CHGA, CHI3L2, CHIC2, CHID1, CHIT1, CHKA, CHLSN, CHM, CHML, CHMP4B,
CHMP6, CHP1, CHP1P2, CHP2, CHPT1, CHRDL2, CHRM1, CHRM2, CHRM4, CHRM5, CHRNA10, CHRNA5, CHRNA6, CHRNA9, CHRNB1, CHRNB3, CHRNB4, CHST1, CHST11, CHST12, CHST14, CHST2, CHST3, CHST6, CHSY1,
CIB1, CIB4, CIBAR1, CIBAR1P2, CIBAR2, CIC, CIDEC, CILK1, CILP, CIMIP4, CIROZ, CISH, CIT, CITED1, CITED2, CITED4, CKAP4, CKAP5, CKB, CKLF, CKS2, CLASP1, CLASRP, CLCA1, CLCA2,
CLCC1, CLCF1, CLCN3, CLCN4, CLCN5, CLCN6, CLCN7, CLCNKB, CLDN10, CLDN14, CLDN15, CLDN22, CLDN23, CLDN3, CLDN4, CLDN6, CLDN8, CLDN9, CLDND1, CLEC11A, CLEC16A, CLEC17A, CLEC18C, CLEC2B, CLEC2D,
CLEC2L, CLEC3B, CLEC4A, CLEC4GP1, CLEC4M, CLHC1, CLIC2, CLIC4, CLIP1, CLIP2, CLIP3, CLK3, CLK4, CLN8, CLNK, CLOCK, CLPB, CLPTM1, CLRN1, CLSTN1, CLTA, CLTC, CLU, CLUH, CLUHP3,
CLUL1, CLVS1, CLXN, CLYBL, CMAHP, CMAS, CMBL, CMC1, CMIP, CMKLR1, CMPK1, CMPK2, CMSS1, CMTM3, CMTM4, CMTM6, CMTR1, CMTR2, CMYA5, CNBD2, CNBP, CNDP2, CNIH3, CNKSR1, CNKSR3,
CNN1, CNN2, CNN3, CNNM2, CNNM3, CNOT1, CNOT10, CNOT11, CNOT12, CNOT2, CNOT4, CNOT7, CNPY1, CNPY3, CNPY4, CNR1, CNR2, CNRIP1, CNST, CNTN5, CNTNAP1, CNTNAP2, CNTRL, COA1, COA5,
COA6, COA7, COASY, COBL, COG1, COG2, COG5, COG6, COL10A1, COL11A2, COL12A1, COL13A1, COL15A1, COL16A1, COL18A1, COL1A1, COL1A2, COL23A1, COL25A1, COL26A1, COL27A1, COL2A1, COL4A1, COL4A2, COL4A5,
COL4A6, COL6A1, COL6A5, COL8A2, COL9A1, COL9A2, COL9A3, COLEC12, COLGALT2, COLQ, COMMD1, COMMD3-BMI1, COMMD7, COMTD1, COPB1, COPB2, COPG1, COPRS, COPS5, COPZ1, COQ2, COQ5, COQ7, COQ8A, CORO1C,
CORO2A, CORO2B, CORO6, CORO7, COTL1, COX14, COX16, COX18, COX20, COX4I2, COX7A2L, COX7C, COX8A, COXFA4, COXFA4L2, COXFA4L3, CP, CPA2, CPA4, CPB2, CPE, CPEB1, CPEB2, CPEB4, CPED1,
CPLANE1, CPLX2, CPM, CPNE2, CPNE3, CPNE4, CPNE5, CPNE9, CPOX, CPPED1, CPQ, CPSF1, CPSF4L, CPT1A, CPT2, CPXM1, CR1L, CRABP2, CRADD, CRAMP1, CRB2, CRBN, CREB1, CREB3L1, CREB3L2,
CREB3L3, CREBBP, CREBL2, CREBRF, CREG1, CREM, CRHBP, CRHR1, CRIM1, CRIP1, CRIPTO3, CRISP1, CRISP3, CRISPLD2, CRLF3, CROCC, CROCCP3, CROT, CRTAC1, CRTAM, CRTC1, CRTC3, CRX, CRY2, CRYAA,
CRYAB, CRYBA1, CRYBA4, CRYBG1, CRYBG3, CRYGS, CRYM, CRYZ, CRYZL1, CS, CSAD, CSDE1, CSE1L, CSF1, CSF1R, CSF2, CSF2RB, CSF3, CSF3R, CSGALNACT1, CSGALNACT2, CSK, CSMD1, CSNK1A1, CSNK1D,
CSNK1G3, CSPG4, CSPG5, CSPP1, CSRNP1, CSRP1, CSRP2, CSTB, CSTF1, CSTPP1, CTAGE1, CTAGE11P, CTBP2, CTCF, CTCFL, CTDSP1, CTDSP2, CTDSPL2, CTF1, CTH, CTIF, CTNNAL1, CTNNB1, CTNNBIP1, CTNNBL1,
CTNND1, CTNS, CTPS1, CTPS2, CTR9, CTRC, CTSB, CTSH, CTSL3P, CTSV, CTSZ, CTTN, CTTNBP2, CTTNBP2NL, CTU1, CUBN, CUL1, CUL2, CUL3, CUL4A, CUL5, CUL7, CUX1, CUX2, CWC27,
CWF19L2, CX3CR1, CXCL12, CXCL17, CXCL2, CXCL3, CXCL6, CXCL8, CXCL9, CXCR4, CXCR5, CXXC5, CYB561, CYB561A3, CYB5A, CYB5B, CYB5D2, CYB5R4, CYBRD1, CYCS, CYFIP1, CYLD, CYP11A1, CYP19A1, CYP1A1,
CYP26A1, CYP26B1, CYP2B7P, CYP2C18, CYP2J2, CYP2R1, CYP2S1, CYP2W1, CYP3A4, CYP3A43, CYP3A5, CYP4F3, CYP4F8, CYP51A1, CYREN, CYRIA, CYRIB, CYSRT1, CYSTM1, CYTH1, CYTH3, CYTL1, CZIB, D2HGDH, DAAM1,
DAB1, DAB2, DAB2IP, DACT3, DAG1, DAGLA, DAGLB, DAP, DAPK1, DAPK2, DAPK3, DAPP1, DARS2, DAZAP2, DBF4B, DBI, DBNDD2, DBP, DBR1, DBX1, DCAF10, DCAF16, DCAF5, DCAF6, DCAF7,
DCAKD, DCBLD2, DCHS1, DCHS2, DCLRE1A, DCLRE1B, DCN, DCP1A, DCP2, DCSTAMP, DCT, DCTD, DCTN1, DCTN2, DCTN4, DCTN6, DCTPP1, DCUN1D1, DCUN1D5, DDC, DDI2, DDIT3, DDIT4, DDOST, DDR1,
DDR2, DDT, DDX1, DDX17, DDX18, DDX21, DDX23, DDX27, DDX39A, DDX3X, DDX41, DDX42, DDX47, DDX49, DDX5, DDX50, DDX59, DEAF1, DECR1, DECR2, DEDD, DEDD2, DEFA5, DEFB132, DEFB134,
DEFB136, DEGS1, DEK, DELE1, DENND11, DENND1A, DENND1B, DENND2A, DENND2B, DENND2D, DENND4A, DENND5A, DENND5B, DENND6B, DENR, DEPDC5, DERL1, DET1, DGAT1, DGAT2, DGKA, DGKD, DGKI, DGUOK, DHCR24,
DHCR7, DHDDS, DHH, DHODH, DHRS1, DHRS11, DHRS12, DHRS13, DHRS3, DHRS7B, DHRS9, DHTKD1, DHX15, DHX16, DHX29, DHX30, DHX34, DHX35, DHX38, DHX58, DHX8, DHX9, DIABLO, DIAPH1, DIAPH3,
DIDO1, DIP2B, DIPK1A, DIPK2A, DIPK2B, DIRAS1, DIRAS3, DIS3, DIS3L, DISP3, DIXDC1, DKC1, DLAT, DLC1, DLD, DLEC1, DLG1, DLG4, DLG5, DLGAP1, DLGAP1-AS1, DLGAP3, DLGAP4, DLK1, DLK2,
DLST, DLX1, DLX2, DLX5, DMAC2L, DMAP1, DMBX1, DMD, DMKN, DMPK, DMRTA2, DMRTB1, DMTN, DMXL1, DMXL2, DNAAF10, DNAH14, DNAH17, DNAH3, DNAH5, DNAH7, DNAH8, DNAH9, DNAI2, DNAI4,
DNAJA3, DNAJA4, DNAJB1, DNAJB12, DNAJB13, DNAJB2, DNAJB5, DNAJB6, DNAJB8, DNAJB9, DNAJC1, DNAJC10, DNAJC11, DNAJC16, DNAJC18, DNAJC21, DNAJC28, DNAJC4, DNAJC5, DNAJC6, DNAJC9, DNALI1, DNASE2, DND1, DNER,
DNHD1, DNM2, DNMT3A, DNMT3B, DNPEP, DNPH1, DOCK11, DOCK2, DOCK4, DOCK7, DOCK8, DOCK9, DOHH, DOK2, DOK3, DOK4, DOK5, DONSON, DOP1A, DOP1B, DOT1L, DPEP1, DPEP3, DPF1, DPF2,
DPF3, DPH2, DPM2, DPM3, DPP6, DPP8, DPP9, DPY19L3, DPY19L4, DPYSL2, DR1, DRAM1, DRAM2, DRAXIN, DRC1, DRC12, DRC3, DRC4, DRC5, DRC7, DRC8, DRC9, DRD1, DRD5, DRG1,
DROSHA, DSC1, DSC3, DSCR10, DSCR4, DSN1, DSP, DST, DSTN, DSTYK, DTD1, DTL, DTNBP1, DTWD1, DTWD2, DTX1, DTYMK, DUOX1, DUS2, DUS3L, DUSP1, DUSP10, DUSP12, DUSP13B, DUSP14,
DUSP16, DUSP18, DUSP2, DUSP21, DUSP22, DUSP4, DUSP5, DUSP6, DUSP7, DUSP8, DVL1, DVL3, DYDC2, DYNC1H1, DYNC1I2, DYNC1LI1, DYNC2I1, DYNC2LI1, DYNLL1, DYNLRB1, DYNLT1, DYNLT4, DYNLT5, DYRK1A, DYRK4,
DYSF, DZIP3, E2F1, E2F2, E2F3, E2F5, E2F6, E2F8, EBAG9, EBLN2, EBP, ECE1, ECEL1, ECH1, ECHDC1, ECHDC3, ECI2, ECM1, ECSIT, EDARADD, EDEM1, EDEM2, EDEM3, EDN1, EDN2,
EDN3, EEA1, EED, EEF1A1, EEF1A2, EEF1E1, EEF1G, EEF2K, EEFSEC, EEIG1, EEIG2, EFCAB12, EFCAB13, EFCAB14, EFCAB7, EFCC1, EFHB, EFHC2, EFHD2, EFL1, EFNA1, EFNA3, EFNA4, EFNB1, EFR3B,
EGF, EGFL7, EGFL8, EGLN1, EGLN2, EGLN3, EGR1, EGR2, EHBP1L1, EHD1, EHD2, EHD4, EHF, EI24, EID1, EID2, EIF2AK1, EIF2AK3, EIF2B1, EIF2B2, EIF2B3, EIF2B5, EIF2S2, EIF3B, EIF3D,
EIF3E, EIF3H, EIF3K, EIF3M, EIF4E, EIF4EBP1, EIF4G1, EIF4G3, EIF5A, EIF5AL1, ELAPOR1, ELAPOR2, ELAVL1, ELF1, ELF2, ELF3, ELF4, ELF5, ELFN1, ELK3, ELK4, ELL, ELL2, ELMO1, ELMOD2,
ELN, ELOA, ELOB, ELOVL1, ELOVL4, ELOVL5, ELOVL6, ELOVL7, ELP2, ELP3, ELP6, EMC3, EMID1, EMILIN2, EML4, EMP2, EMP3, EMSY, EN1, ENAH, ENC1, ENDOD1, ENDOV, ENG, ENKUR,
ENO1, ENOSF1, ENOX2, ENPP3, ENPP6, ENSA, ENTHD1, ENTPD1, ENTPD3, ENTPD4, ENTPD6, ENTREP2, EOLA1, EP300, EP400P1, EPAS1, EPB41, EPB41L1, EPB41L2, EPB41L4A, EPB41L4A-DT, EPB41L4B, EPB42, EPC1, EPC2,
EPCAM, EPDR1, EPG5, EPHA2, EPHA8, EPHB4, EPHB6, EPHX1, EPHX2, EPM2AIP1, EPN1, EPN2, EPOR, EPPK1, EPS15, EPS15L1, EPS8L3, EPX, ERBB2, ERBB3, ERBIN, ERC1, ERCC1, ERCC2, ERCC4,
ERCC6, EREG, ERG, ERGIC1, ERI1, ERI3, ERICH5, ERICH6, ERLEC1, ERMAP, ERMARD, ERMN, ERMP1, ERN2, ERO1B, ERRFI1, ERVFRD-1, ERVH48-1, ESD, ESM1, ESPN, ESR1, ESR2, ESYT1, ESYT2,
ETF1, ETFA, ETFB, ETNK1, ETS1, ETS2, ETS2-AS1, ETV1, ETV3, ETV3L, ETV4, ETV5, ETV6, EVA1A, EVA1C, EVC2, EVI2A, EVI5, EVI5L, EVL, EVPL, EWSAT1, EXD3, EXO1, EXO5,
EXOC3L1, EXOC3L4, EXOC4, EXOC6, EXOC6B, EXOC8, EXOSC2, EXOSC3, EXOSC4, EXOSC7, EXOSC9, EXPH5, EXTL1, EXTL3, EYA2, EYA3, EZH1, EZH2, EZR, F11R, F12, F2R, F2RL2, F2RL3, F3,
F8A3, FA2H, FAAH, FAAH2, FAAP100, FAAP20, FABP3, FABP5, FABP6, FADD, FADS1, FADS2, FADS3, FAF1, FAH, FAHD1, FAIM2, FAM110A, FAM110B, FAM110D, FAM114A1, FAM114A2, FAM117A, FAM117B, FAM120AOS,
FAM120B, FAM124B, FAM131A, FAM131B, FAM131C, FAM135A, FAM13A, FAM161A, FAM162B, FAM167B, FAM168A, FAM171A1, FAM174B, FAM178B, FAM180A, FAM181B, FAM184A, FAM187B, FAM193A, FAM193B, FAM199X, FAM20A, FAM20B, FAM216A, FAM222A,
FAM222B, FAM234A, FAM234B, FAM241A, FAM24B, FAM32A, FAM3A, FAM3C, FAM50B, FAM53A, FAM76A, FAM76B, FAM89A, FAM89B, FAM91A1, FAM9C, FANCA, FANCD2, FANCI, FANCL, FAR1, FAR2, FARP1, FARS2, FARSA,
FASLG, FASN, FASTKD4, FAT1, FAT3, FAU, FAXDC2, FBF1, FBH1, FBL, FBLIM1, FBLN2, FBLN7, FBN1, FBP1, FBXL12, FBXL13, FBXL16, FBXL17, FBXL18, FBXL22, FBXL5, FBXL9P, FBXO11, FBXO17,
FBXO2, FBXO22, FBXO27, FBXO28, FBXO31, FBXO38, FBXO42, FBXO43, FBXO45, FBXO46, FBXO48, FBXO5, FBXO6, FBXO7, FBXO8, FBXO9, FBXW11, FBXW2, FBXW7, FBXW8, FCAMR, FCER2, FCGR2A, FCGR3A, FCGR3B,
FCHO1, FCHO2, FCHSD2, FCN3, FCRL5, FCRLB, FDFT1, FDPS, FDXR, FECH, FEM1B, FEM1C, FEN1, FER, FER1L6, FER1L6-AS1, FER1L6-AS2, FERMT3, FEZ1, FEZ2, FFAR1, FGD2, FGD4, FGD5, FGD6,
FGF13, FGF16, FGF18, FGF19, FGF2, FGF21, FGF23, FGF3, FGF5, FGF8, FGFBP2, FGFR1, FGFR3, FGFRL1, FGGY, FGL1, FHAD1, FHDC1, FHL2, FHL3, FHOD3, FICD, FIGLA, FIGNL1, FIGNL2,
FILIP1L, FIS1, FITM1, FKBP14, FKBP5, FKBP8, FKBPL, FKRP, FKSG49, FLCN, FLNB, FLNC, FLOT1, FLOT2, FLT1, FLT3LG, FLVCR1, FLVCR1-DT, FMC1, FMN1, FMNL2, FMO9P, FMOD, FN1, FN3K,
FNBP1, FNBP1L, FNDC1, FNDC3A, FNDC3B, FNDC9, FNIP2, FNTB, FOLR3, FOS, FOSB, FOSL1, FOSL2, FOXA1, FOXA2, FOXC1, FOXD2, FOXE1, FOXE3, FOXH1, FOXI1, FOXJ2, FOXJ3, FOXK1, FOXK2,
FOXM1, FOXN1, FOXN2, FOXN3, FOXN4, FOXO1, FOXO3, FOXO4, FOXP1, FOXP4, FOXRED2, FPR3, FRAS1, FRAT1, FRAT2, FREM1, FREM2, FRK, FRMD1, FRMD4A, FRMD5, FRMPD1, FRMPD2, FRRS1, FRRS1L,
FRS2, FRS3, FRY, FRYL, FRZB, FSCN1, FSCN2, FSD2, FSIP1, FST, FSTL4, FTCD, FTH1, FTL, FTMT, FUBP3, FUCA2, FUNDC1, FUOM, FURIN, FUT2, FUT5, FUT6, FUT8, FUZ,
FXYD2, FXYD4, FYB1, FYN, FYRD1, FZD1, FZD2, FZD3, FZD4, FZD5, FZD7, FZR1, G6PC1, G6PC2, G6PC3, GAB1, GAB2, GAB3, GABBR1, GABBR2, GABRA3, GABRB3, GABRG3, GABRQ, GABRR1,
GABRR2, GAD1, GAD2, GADD45A, GADD45G, GAL3ST2, GAL3ST4, GALC, GALE, GALK1, GALK2, GALM, GALNT1, GALNT10, GALNT11, GALNT12, GALNT14, GALNT15, GALNT17, GALNT2, GALNT5, GALNT6, GALNT7, GALNT9, GALNTL5,
GALNTL6, GALR1, GALT, GAN, GAPVD1, GAR1, GAREM1, GAREM2, GARIN1B, GARIN4, GARIN5A, GARS1, GAS2L1, GAS2L2, GAS8-AS1, GASK1A, GATA1, GATA2, GATA3-AS1, GATA5, GATA6, GATAD1, GATAD2A, GATAD2B, GATB,
GATD3, GBA1, GBE1, GBGT1, GBP2, GBX1, GC, GCFC2, GCH1, GCK, GCKR, GCLC, GCM1, GCM2, GCNT1, GCNT2, GCSAML, GDE1, GDF10, GDF11, GDF15, GDF2, GDF5-AS1, GDF6, GDI2
